Blvra mouse PMID:34610553
GO-CAM causal activity model. Organism: Mus musculus.

Activities in causal order:
1. activity of Blvra [mutant phenotype: PMID 34610553]
   is causally upstream of or within step 2 (response to food) [mutant phenotype: PMID 34610553]

2. response to food
   fat-rich diet

3. activity of Blvra [mutant phenotype: PMID 34610553]
   is causally upstream of or within step 4 (pigment metabolic process) [mutant phenotype: PMID 34610553]

4. pigment metabolic process
   occurs in: plasma [PMID 34610553]
   bilirubin

5. activity of Blvra [mutant phenotype: PMID 34610553]
   is causally upstream of or within step 6 (pigment metabolic process) [mutant phenotype: PMID 34610553]

6. pigment metabolic process
   occurs in: liver [PMID 34610553]
   bilirubin

7. activity of Blvra [mutant phenotype: PMID 34610553]
   is causally upstream of or within step 8 (fatty acid metabolic process) [mutant phenotype: PMID 34610553]

8. fatty acid metabolic process
   occurs in: liver [PMID 34610553]

9. activity of Blvra [mutant phenotype: PMID 34610553]
   is causally upstream of or within step 10 (inflammatory response) [mutant phenotype: PMID 34610553]

10. inflammatory response
   occurs in: liver [PMID 34610553]

11. activity of Blvra [mutant phenotype: PMID 34610553]
   is causally upstream of or within step 12 (triglyceride metabolic process) [mutant phenotype: PMID 34610553]

12. triglyceride metabolic process
   occurs in: liver [PMID 34610553]
   hepatic accumulation of oxidized triacylglycerols and F2-isoprostanes

13. activity of Blvra [mutant phenotype: PMID 34610553]
   is causally upstream of or within response to oxidative stress [mutant phenotype: PMID 34610553]

14. activity of Blvra [mutant phenotype: PMID 34610553]
   is causally upstream of or within step 15 (lipid oxidation) [mutant phenotype: PMID 34610553]

15. lipid oxidation
   occurs in: liver [PMID 34610553]

Gene products: Blvra